RNASE-III-PROCESSING-PRODUCT-MRNA (cpd28051) in ModelSEED biochemistry

Synonyms: RNase III processing product mRNA

MetaCyc RNASE-III-PROCESSING-PRODUCT-MRNA

Formed in:
- RNASE-III-MRNA-PROCESSING-SUBSTRATE <=> RNASE-III-PROCESSING-PRODUCT-MRNA + 2 ssRNAs (rxn17831, EC 3.1.26.3)
- 2 H2O + RNASE-III-MRNA-PROCESSING-SUBSTRATE <=> RNASE-III-PROCESSING-PRODUCT-MRNA + 2 mRNA-Fragments (rxn45417, EC 3.1.26.3)